Reaction: PMF [side 1] + (R)-octopamine [side 2] = PMF [side 2] + (R)-octopamine [side 1]
Mass and charge balanced. Transport between compartments.
Compounds:
- PMF (MNXM01; mnx:PMF), H, charge 1, SMILES [H+]
- (R)-octopamine (MNXM3679; chebi:141486), C8H12NO2, charge 1, SMILES [NH3+]C[C@H](O)C1=CC=C(O)C=C1

The same reaction in each source database:
- ModelSEED: H+ [inside] + Octopamine [outside] = H+ [outside] + Octopamine [inside]

Names: 1-(4-Hydroxyphenyl)-2-aminoethanol transport via proton antiport

Source identifiers: ModelSEED rxn12586
MetaNetX MNXR137100
